Candidate Homo sapiens genes, from OCR of the figure and alias matching: ATF4, MTOR, NOX1, NQO1, NLRP3

Caption: Cardioprotective Mechanisms of SGLT2 Inhibitors Against Cancer Treatment–Induced CardiotoxicitySodium-glucose cotransporter-2 (SGLT2) inhibitors protect against cardiovascular toxicity induced by anticancer drugs via multiple mechanisms. They enhance energy metabolism by increasing the activation of nutrient deprivation pathways (adenosine monophosphate-activated protein kinase [AMPK] and sirtuin [SIRT] 1, SIRT3, and SIRT6) while inhibiting the nutrient surplus pathways (AKT/mammalian target of rapamycin [mTOR]), resulting in enhanced autophagy and increased mitochondrial biogenesis (peroxisome proliferator–activated receptor-γ coactivator-1α [PGC-1α]). Additionally, SGLT2 inhibitors mitigate oxidative and endoplasmic reticulum (ER) stress, block inflammatory pathways, inhibit ferroptosis, and enhance ketogenesis. Created using BioRender.com. ATF-4 = activating transcription factor 4; CHOP = C/EBP homologous protein; eIF-2α = eukaryotic initiation factor 2α; Ho-1 = heme oxygenase 1; MDA = malondialdehyde; MMP = matrix metalloproteinase; NLRP-3 = nod-like receptor pyrin domain containing 3; NF-κB = nuclear factor κB; NOX-1 = NADPH oxidase 1; NOX-2 = NADPH oxidase 2; Nrf-2 = nuclear factor erythroid 2–related factor 2; NQO1 = NAD(P)H quinone dehydrogenase 1; PERK = protein kinase R-like endoplasmic reticulum kinase; ROS = reactive oxygen species; SOD = superoxide dismutase; TNF = tumor necrosis factor
Paper: The Cardioprotective and Anticancer Effects of SGLT2 Inhibitors. Mohamed S. Dabour, et al. JACC CardioOncol. 2024 Apr;6(2). PMC11103046, F1
Pathway figure: Cardioprotective Mechanisms of SGLT2 Inhibitors Against Cancer Treatment–Induced CardiotoxicitySodium-glucose cotransporter-2 (SGLT2) inhibitors protect against cardiovascular toxicity induced by anticancer drugs via multiple mechanisms
